Ceramide species are elevated in human breast cancer and are associated with less aggressiveness.
Ceramide species are elevated in human breast cancer and are associated with less aggressiveness. Kazuki Moro, et al. Oncotarget. 2018 Apr 13;9(28):19874-19890. PMC5929433, F1

Ceramide is generated from the major pathways such as the de novo pathway, the salvage pathway and the sphingomyelin pathway. Ceramide can be phosphorylated to ceramide-1-phosphate (C1P), broken down to sphingosine and phosphorylated to sphingosine-1-phosphate (S1P). The gene expression of ceramide metabolism in The Cancer Genome Atlas (TCGA) cohort (n=112) were analyzed.

Text mining of the figure suggests these Homo sapiens genes: ORMDL1, ORMDL2, ORMDL3, GBA2, CERK, UGCG, ASAH1, SMPD1, ASAH2, SMPD2, SMPD3, SGMS1, SMPD4, C5, SGMS2, SMPD5, SGPL1
Text mining of the figure suggests these Mus musculus genes: Ormdl1, Ormdl2, Ormdl3, Gba2, Cerk, Ugcg, Asah1, Smpd1, Asah2, Smpd2, Smpd3, Sgms1, Smpd4, Sgms2, Smpd5, Sgpl1
